Compound: Baldrinal
KEGG compound C16811

Properties
- Formula: C12H10O4
- Exact mass: 218.0579
- Mol weight: 218.2054

Cross-references
- CAS: 18234-46-3
- PubChem: 96023335
- ChEBI: 80746
- NIKKAJI: J74.716E
